A drug

Properties
Formula: C10H12FN5O4
Exact mass: 285.0873
Mol weight: 285.23

Efficacy
Antineoplastic, Antimetabolite

Targets
RRM1
DNA polymerase
RNA polymerase

Pathways of the targets
Purine metabolism (hsa00230)
Pyrimidine metabolism (hsa00240)

Interactions
Drug interaction

Class
Antineoplastic
DG02018  Antimetabolite
DG01958  Nucleic acid derivative, antineoplastic
DG01439  Arabinofuranosyl type antineoplastic

This drug is Fludarabine (INN).
KEGG drug D07966
Also called: Fluradosa (TN)

Classification
Anatomical Therapeutic Chemical (ATC) classification > L ANTINEOPLASTIC AND IMMUNOMODULATING AGENTS > L01 ANTINEOPLASTIC AGENTS > L01B ANTIMETABOLITES > L01BB Purine analogues > L01BB05 Fludarabine
Drug groups > Antineoplastic > DG02018  Antimetabolite > DG01958  Nucleic acid derivative, antineoplastic > DG01439  Arabinofuranosyl type antineoplastic > DG00685  Fludarabine
Target-based classification of drugs > Enzymes > Oxidoreductases (EC1) > Ribonucleoside-diphosphate reductase > RRM1
Prodrugs [br08324.html]

Comment
Arabinofuranosyl derivative
Same as: C21550
ATC code: L01BB05
Chemical structure group: DG00685
Product (DG00685): D01907<JP/US>

Cross-references
CAS: 21679-14-1
PubChem: 96024661
LigandBox: D07966
NIKKAJI: J33.087F
